Pathway figure: Scheme to explain the increased production of HA in fro/fro (NSMase2−/−) mouse fibroblasts
Paper: Neutral Sphingomyelinase 2 Deficiency Increases Hyaluronan Synthesis by Up-regulation of Hyaluronan Synthase 2 through Decreased Ceramide Production and Activation of Akt. Jingdong Qin, et al. J Biol Chem. 2012 Apr 20;287(17):13620-13632. PMC3340193, F8
Automatic matches of the figure's words to Homo sapiens gene names (unchecked): HAS2, PTEN, MTOR, PDK1

Caption: A scheme to explain the increased production of HA in fro/fro (NSMase2−/−) mouse fibroblasts. The NSMase2 gene deletion reduces Cer by 50% in fro/fro fibroblasts, the decreased Cer induces decreased phosphorylation and activity of PP2A, increased expression and phosphorylation of PI3K, PDK1, AKT, mTOR, and p70S6K leading to increased expression of HAS2 and synthesis of HA. Transfection of the Smpd3 gene into fro/fro (NSMase2−/−) fibroblasts or addition of exogenous C2-ceramide reverses the increased phosphorylation of Akt, and consequently the expression and production of HAS2 and HA is decreased. Akt and PI3K inhibitors also inhibit the production of HA by blocking HAS2 activation, whereas an inhibitor of NSMase2 has the reverse effect. This is the first time a connection between sphingolipid and glycosaminoglycan metabolic pathways has been made and involves regulation of the PI3K-PDK1-AKT-mTOR-p70S6K signaling pathway.
